L-arginine degradation V (arginine deiminase pathway)

Source: MetaCyc pathway diagram

Processes:
1. H2O + arg <=> L-citrulline + ammonium
   catalysed by: arginine deiminase; arginine deiminase (inhibited by L-ornithine, Cd2+, Zn2+, Pb2+); ArcA (needs or is activated by AMP) (inhibited by Ag+, L-ornithine, N-ethylmaleimide, carbamoyl phosphate, Hg2+); ArcA
2. H+ + phosphate + L-citrulline <=> L-ornithine + carbamoyl phosphate
   catalysed by: ArgF (inhibited by a sulfhydryl reagent, Zn2+, N-δ-(phosphonoacetyl)-L-ornithine); ornithine carbamoyltransferase; ornithine carbamoyltransferase [mitochondrion]; ArcB (needs or is activated by arg) (inhibited by GTP, AMP, CTP, ADP, phosphate, ATP, UTP); ArgF (inhibited by δ-N-(phosphonacetyl)-L-ornithine, 2-aminobutanoate, Zn2+, L-ornithine); ArgI (inhibited by Zn2+, L-norvaline, a sulfhydryl reagent, phosphate, N-δ-(phosphonoacetyl)-L-ornithine); ArgF; ArcB; OTCase (needs or is activated by 2-mercaptoethanol [mitochondrial matrix]) (inhibited by L-norvaline [mitochondrial matrix], Zn2+ [mitochondrial matrix], L-dithiothreitol [mitochondrial matrix])
3. 2 H+ + ADP + carbamoyl phosphate <=> ATP + ammonium + CO2
   catalysed by: carbamate kinase [chloroplast]; carbamate kinase; ArcC

Identifier: ARGDEGRAD-PWY
